EC 1.14.11.28: proline 3-hydroxylase (BRENDA)
Reaction: L-proline + 2-oxoglutarate + O2 = cis-3-hydroxy-L-proline + succinate + CO2
Class: Oxidoreductases > Acting on paired donors, with incorporation or reduction of molecular oxygen > With 2-oxoglutarate as one donor, and incorporation of one atom of oxygen into each donor
Synonyms: C-P3H, C-P4H, collagen prolyl hydroxylases 3, collagen prolyl hydroxylases 4, L-proline-3-hydroxylase, Leprel1, Leprel2, P-3-H, P3H, P3H1, P3H2, P3H3, proline 3-hydroxylase, proline 3-hydroxylase type I, proline 3-hydroxylase type II, prolyl 3-hydrolase, prolyl 3-hydroxylase 2

Protein:
- Bacillus sp. (in: Bacteria), Bacillus sp. (in: Bacteria) TH2, Bacillus sp. (in: Bacteria) TH3, Streptomyces sp., Streptomyces sp. TH1, Gallus gallus, Homo sapiens [Mori 1996, Vranka 2004, Johnston 2009, Mordechai 2011, Hatzimichael 2012]
- strain ATCC 12647; Streptomyces canus [Mori 1996]
- strainTH1; Streptomyces sp., Streptomyces sp. TH1 [Shibasaki 2000, Clifton 2001, Mori 1997, Shibasaki 1999]
- P3H1 (Q32P28), P3H3 (Q8IVL6) (P3H1 (Q32P28): P3H2; P3H3 (Q8IVL6): P3H3); Homo sapiens [Shah 2009]

Natural substrates and products:
- L-proline + 2-oxoglutarate + O2 -> cis-3-hydroxy-L-proline + succinate + CO2; Streptomyces sp., Streptomyces sp. TH1 [Clifton 2001, Johnston 2009]

Substrates and products:
- 3,4-dehydro-L-proline + 2-oxoglutarate + O2 -> cis-3,4-epoxy-L-proline + succinate + CO2; Streptomyces sp., Streptomyces sp. TH1 [Shibasaki 2000, Shibasaki 1999]
- L-2-azetidinecarboxylic acid + 2-oxoglutarate + O2 -> cis-3-hydroxyazetidine-L-2-carboxylic acid + succinate + CO2; Streptomyces sp., Streptomyces sp. TH1 [Shibasaki 2000, Shibasaki 1999]
- L-pipecolic acid + 2-oxoglutarate + O2 -> cis-3-hydroxy-L-pipecolic acid + succinate + CO2; Streptomyces sp., Streptomyces sp. TH1 [Shibasaki 2000, Shibasaki 1999]
- L-proline + 2-oxoglutarate + O2 -> cis-3-hydroxy-L-proline + succinate + CO2; Bacillus sp. (in: Bacteria), Streptomyces sp., Streptomyces canus, Bacillus sp. (in: Bacteria) TH2, Bacillus sp. (in: Bacteria) TH3, Streptomyces sp. TH1 [Mori 1996, Shibasaki 2000, Mori 1997, Shibasaki 1999]
- L-proline + 2-oxoglutarate + O2 -> cis-3-hydroxy-L-proline + succinate + CO2 (product: product identification and analysis by NMR spectroscopy); Streptomyces sp., Streptomyces sp. TH1 [Johnston 2009]

Cofactors:
- 2-oxoglutarate (strictly required); Streptomyces sp. [Shibasaki 2000]
- 2-oxoglutarate (strictly required, highest activity at 4 mM); Bacillus sp. (in: Bacteria), Streptomyces sp., Streptomyces canus [Mori 1996, Mori 1997]

Metals and ions:
- Fe2+ (1 mM added to cell extracts, 60% inhibition without addition of Fe2+); Bacillus sp. (in: Bacteria), Streptomyces sp. [Mori 1996]
- Fe2+ (1 mM added to cell extracts, 85% inhibition without addition of Fe2+); Bacillus sp. (in: Bacteria) [Mori 1996]
- Fe2+ (1 mM added to cell extracts, complete inhibition without addition of Fe2+); Streptomyces canus [Mori 1996]
- Fe2+ (activates, required); Streptomyces sp. [Johnston 2009]
- Fe2+ (strictly required); Streptomyces sp. [Shibasaki 2000]
- Fe2+ (strictly required, optimal stimulation at 1 mM); Streptomyces sp. [Mori 1997]

Activators (+):
- L-ascorbate (2 mM, no further stimulation above 2 mM); Streptomyces sp. [Mori 1997]

Inhibitors (-):
- Citric acid (30% inhibition at 5 mM); Streptomyces sp. [Mori 1997]
- Co2+ (more than 50% inhibition at 1 mM); Streptomyces sp. [Shibasaki 2000]
- Co2+ (more than 90% inhibition at 1 mM); Streptomyces sp. [Mori 1997]
- CoCl2 (82% inhibition at 0.1 mM, 98% inhibition at 1 mM, 5 mM 2-oxoglutarate, 1 mM ferrous sulfate, 5 mM L-ascorbic acid, 100 mM TES pH 7.5, 30°C); Streptomyces sp. [Mori 1996]
- Cu2+ (more than 50% inhibition at 1 mM); Streptomyces sp. [Shibasaki 2000]
- Cu2+ (more than 90% inhibition at 1 mM); Streptomyces sp. [Mori 1997]
- CuSO4 (59% inhibition at 0.1 mM, complete inhibition at 1 mM, 5 mM 2-oxoglutarate, 1 mM ferrous sulfate, 5 mM L-ascorbic acid, 100 mM TES pH 7.5, 30°C); Streptomyces sp. [Mori 1996]
- EDTA (95% inhibition at 2 mM); Streptomyces sp. [Mori 1997]
- EDTA (95% inhibition at 2 mM, 5 mM 2-oxoglutarate, 1 mM ferrous sulfate, 5 mM L-ascorbic acid, 100 mM TES pH 7.5, 30°C); Streptomyces sp. [Mori 1996]
- EDTA (more than 50% inhibition at 1 mM); Streptomyces sp. [Shibasaki 2000]
- Ni2+ (more than 50% inhibition at 1 mM); Streptomyces sp. [Shibasaki 2000]
- Zn2+ (more than 50% inhibition at 1 mM); Streptomyces sp. [Shibasaki 2000]
- Zn2+ (more than 90% inhibition at 1 mM); Streptomyces sp. [Mori 1997]
- ZnSO4 (95% inhibition at 0.1 mM, complete inhibition at 1 mM, 5 mM 2-oxoglutarate, 1 mM ferrous sulfate, 5 mM L-ascorbic acid, 100 mM TES pH 7.5, 30°C); Streptomyces sp. [Mori 1996]

KM:
- 0.047 mM for 2-oxoglutarate; Streptomyces sp. [Shibasaki 2000]
- 0.083 mM for 2-oxoglutarate; Streptomyces sp. [Shibasaki 2000]
- 0.11 mM for 2-oxoglutarate (100 mM N-tris(hydroxymethyl)methyl-2-aminoethanesulfonic acid pH 7.0, 5 mM 2-oxoglutarate, 5 mM L-proline, 5 mM L-ascorbate, 1 mM FeSO4, 35°C); Streptomyces sp. [Mori 1997]
- 0.2 mM for L-proline; Streptomyces sp. [Shibasaki 2000, Shibasaki 1999]
- 0.4 mM for L-proline; Streptomyces sp. [Shibasaki 1999]
- 0.43 mM for L-proline; Streptomyces sp. [Shibasaki 2000]
- 0.56 mM for L-proline (100 mM N-tris(hydroxymethyl)methyl-2-aminoethanesulfonic acid pH 7.0, 5 mM 2-oxoglutarate, 5 mM L-proline, 5 mM L-ascorbate, 1 mM FeSO4, 35°C); Streptomyces sp. [Mori 1997]
- 100 mM for L-pipecolic acid; Streptomyces sp. [Shibasaki 1999]
- 2.1 mM for L-2-azetidinecarboxylic acid; Streptomyces sp. [Shibasaki 1999]
- 3.8 mM for L-pipecolic acid; Streptomyces sp. [Shibasaki 1999]
- 8.4 mM for 3,4-dehydro-L-proline; Streptomyces sp. [Shibasaki 1999]

kcat:
- 3.2 s-1 for L-proline (100 mM N-tris(hydroxymethyl)methyl-2-aminoethanesulfonic acid pH 7.0, 5 mM 2-oxoglutarate, 5 mM L-proline, 5 mM L-ascorbate, 1 mM FeSO4, 35°C); Streptomyces sp. [Mori 1997]

Specific activity:
- recombinant biotransformation of L-proline to cis-3-hydroxy-L-proline in Escherichia coli cells transformed with a synthetic P3H gene, overview; Streptomyces sp. [Johnston 2009]
- 0.00029 µmol/min/mg; Streptomyces canus [Mori 1996]
- 0.00119 µmol/min/mg (5 mM 2-oxoglutarate, 1 mM ferrous sulfate, 5 mM L-ascorbic acid, 100 mM TES pH 7.5, 30°C); Streptomyces sp. [Mori 1996]
- 0.00132 µmol/min/mg; Bacillus sp. (in: Bacteria) [Mori 1996]
- 0.00149 µmol/min/mg; Bacillus sp. (in: Bacteria) [Mori 1996]
- 12.7 µmol/min/mg; Streptomyces sp. [Shibasaki 2000]
- 7.2 µmol/min/mg; Streptomyces sp. [Shibasaki 2000]

Function:
- physiological function P3H2 can function as a tumour suppressors in breast cancer; Homo sapiens [Shah 2009]
- physiological function P3H3 can function as a tumour suppressors in breast cancer; Homo sapiens [Shah 2009]

Expression:
- down-regulated (C-P3H is downregulated in lymphoma. Down-regulation is associated with methylation in the CpG islands and is detected in almost all common types of B-cell lymphoma); Homo sapiens [Hatzimichael 2012]
- down-regulated (C-P4H is downregulated in lymphoma. Down-regulation is associated with methylation in the CpG islands and is detected in almost all common types of B-cell lymphoma); Homo sapiens [Hatzimichael 2012]
- the enzyme expression of P3H2 and P3H3 is downregulated in breast cancer by abberrant CpG methylation in the 5'-regulatory sequences of each gene, methylation of P3H3 is not associated with higher tumour grade and Nottingham prognostic index (down-regulated); Homo sapiens [Shah 2009]
- the enzyme expression of P3H2 is downregulated in breast cancer by abberrant CpG methylation in the 5'-regulatory sequences of each gene, methylation of P3H2 is specific for breast cancer and does not occur in other cancer cell types, it is strongly associated with higher tumour grade and Nottingham prognostic index (down-regulated); Homo sapiens [Shah 2009]

Localisation:
- endoplasmic reticulum; Gallus gallus [Vranka 2004]

Source tissue:
- B-cell lymphoma cell; Homo sapiens [Hatzimichael 2012]
- cell culture; Bacillus sp. (in: Bacteria), Streptomyces sp., Streptomyces canus [Mori 1996, Shibasaki 2000, Clifton 2001, Mori 1997, Shibasaki 1999]
- embryo; Gallus gallus [Vranka 2004]

Variants:
- G508V (mutation is associated with high myopia in human. Mutant G508V expressed in insect cells is completely inactive); Homo sapiens [Mordechai 2011]

Subunits:
- x * 33154, sequence calculation; Streptomyces sp. [Johnston 2009]
- dimer (X-ray structure); Streptomyces sp. [Clifton 2001]

Molecular weight:
- 33150 Da (calculated); Streptomyces sp. [Shibasaki 2000]
- 33154 Da (x * 33154, sequence calculation); Streptomyces sp. [Johnston 2009]
- 33570 Da (calculated); Streptomyces sp. [Shibasaki 2000]
- 35000 Da (SDS-PAGE); Streptomyces sp. [Mori 1997]
- 35000 Da (apparent molecular weight on SDS-PAGE); Streptomyces sp. [Shibasaki 2000]

pH optimum:
- 6; Streptomyces sp. [Shibasaki 2000]
- 7; Streptomyces sp. [Mori 1997]
- 7.5-7.9 (assay at); Streptomyces sp. [Johnston 2009]

Temperature optimum:
- 28-30 °C (assay at); Streptomyces sp. [Johnston 2009]
- 35 °C; Streptomyces sp. [Shibasaki 2000, Mori 1997]
- 40 °C; Streptomyces sp. [Shibasaki 2000]

pI:
- 4.3; Streptomyces sp. [Shibasaki 2000, Mori 1997]
- 4.6; Streptomyces sp. [Shibasaki 2000]

pH stability:
- 5.5-8.5 (activity remained above 85% after 16 h at 4°C); Streptomyces sp. [Shibasaki 2000]
- 5.5-9 (activity remained above 85% after 16 h at 4°C); Streptomyces sp. [Shibasaki 2000]

Thermal stability:
- 30 °C (below 30°C activity remained above 85% after 30 min at pH 6.0); Streptomyces sp. [Shibasaki 2000]
- 40 °C (below 40°C activity remained above 85% after 30 min at pH 6.0); Streptomyces sp. [Shibasaki 2000]

Cloning:
- expression in Escherichia coli; Streptomyces sp. [Shibasaki 2000, Shibasaki 1999]
- gene P3H, DNA and amino acid sequence determination and analysis, preparation of a synthetic gene encoding proline 3-hydroxylase and cloning and overexpression of proline 3-hydroxylase protein in Escherichia coli strain BL21(DE3) resulting in strain SC16497, biotransformation rates, overview; Streptomyces sp. [Johnston 2009]

Purification:
- 2 chromatographic steps to homogeneity; Streptomyces sp. [Shibasaki 2000, Shibasaki 1999]
- 5 chromatographic steps near to homogeneity; Streptomyces sp. [Mori 1997]

Application:
- pharmacology the prolyl 3-hydroxylase P3H2 is a novel targets for epigenetic silencing in breast cancer; Homo sapiens [Shah 2009]
- pharmacology the prolyl 3-hydroxylase P3H3 is a novel targets for epigenetic silencing in breast cancer; Homo sapiens [Shah 2009]

Names used:
- C-P3H; Homo sapiens [Hatzimichael 2012]
- C-P4H; Homo sapiens [Hatzimichael 2012]
- collagen prolyl hydroxylases 3; Homo sapiens [Hatzimichael 2012]
- collagen prolyl hydroxylases 4; Homo sapiens [Hatzimichael 2012]
- L-proline-3-hydroxylase; Streptomyces sp. [Johnston 2009]
- Leprel1; Homo sapiens [Shah 2009, Mordechai 2011]
- Leprel2; Homo sapiens [Shah 2009]
- P-3-H; Streptomyces sp. [Clifton 2001]
- P3H; Streptomyces sp. [Johnston 2009]
- P3H1; Gallus gallus [Vranka 2004]
- P3H2; Homo sapiens [Shah 2009, Mordechai 2011]
- P3H3; Homo sapiens [Shah 2009]
- proline 3-hydroxylase; Bacillus sp. (in: Bacteria), Streptomyces sp., Streptomyces canus [Mori 1996, Clifton 2001, Mori 1997]
- proline 3-hydroxylase type I; Streptomyces sp. [Shibasaki 2000, Shibasaki 1999]
- proline 3-hydroxylase type II; Streptomyces sp. [Shibasaki 2000, Shibasaki 1999]
- prolyl 3-hydrolase; Gallus gallus [Vranka 2004]
- prolyl 3-hydroxylase 2; Homo sapiens [Mordechai 2011]

References:
[Mori 1996] Mori, H.; Shibasaki, T.; Uozaki, Y.; Ochiai, K.; Ozaki, A. Detection of novel proline 3-hydroxylase activities in Streptomyces and Bacillus spp. by regio- and stereospecific hydroxylation of L-proline (1996), Appl. Environ. Microbiol., 62, 1903-1907.
[Shibasaki 2000] Shibasaki, T.; Mori, H.; Ozaki, A. Cloning of an isozyme of proline 3-hydroxylase and its purification from recombinant Escherichia coli (2000), Biotechnol. Lett., 22, 1967-1973.
[Clifton 2001] Clifton, I.J.; Hsueh, L.C.; Baldwin, J.E.; Harlos, K.; Schofield, C.J. Structure of proline 3-hydroxylase. Evolution of the family of 2-oxoglutarate dependent oxygenases (2001), Eur. J. Biochem., 268, 6625-6636.
[Mori 1997] Mori, H.; Shibasaki, T.; Yano, K.; Ozaki, A. Purification and cloning of a proline 3-hydroxylase, a novel enzyme which hydroxylates free L-proline to cis-3-hydroxy-L-proline (1997), J. Bacteriol., 179, 5677-5683.
[Vranka 2004] Vranka, J.A.; Sakai, L.Y.; Bachinger, H.P. Prolyl 3-hydroxylase 1, enzyme characterization and identification of a novel family of enzymes (2004), J. Biol. Chem., 279, 23615-23621.
[Shibasaki 1999] Shibasaki, T.; Sakurai, W.; Hasegawa, A.; Uosaki, Y.; Mori, H.; Yoshida, M.; Ozaki, A. Substrate selectivities of proline hydroxylases (1999), Tetrahedron Lett., 40, 5227-5230.
[Shah 2009] Shah, R.; Smith, P.; Purdie, C.; Quinlan, P.; Baker, L.; Aman, P.; Thompson, A.M.; Crook, T. The prolyl 3-hydroxylases P3H2 and P3H3 are novel targets for epigenetic silencing in breast cancer (2009), Br. J. Cancer, 100, 1687-1696.
[Johnston 2009] Johnston, R.; Chu, L.; Liu, M.; Goldberg, S.; Goswami, A.; Patel, R. Hydroxylation of L-proline to cis-3-hydroxy-L-proline by recombinant Escherichia coli expressing a synthetic L-proline-3-hydroxylase gene (2009), Enzyme Microb. Technol., 45, 484-490.
[Mordechai 2011] Mordechai, S.; Gradstein, L.; Pasanen, A.; Ofir, R.; El Amour, K.; Levy, J.; Belfair, N.; Lifshitz, T.; Joshua, S.; Narkis, G.; Elbedour, K.; Myllyharju, J.; Birk, O.S. High myopia caused by a mutation in LEPREL1, encoding prolyl 3-hydroxylase 2 (2011), Am. J. Hum. Genet., 89, 438-445.
[Hatzimichael 2012] Hatzimichael, E.; Lo Nigro, C.; Lattanzio, L.; Syed, N.; Shah, R.; Dasoula, A.; Janczar, K.; Vivenza, D.; Monteverde, M.; Merlano, M.; Papoudou-Bai, A.; Bai, M.; Schmid, P.; Stebbing, J.; Bower, M.; Dyer, M.J.; Karran, L.E.; ElguetaKarstegl, C.; Farrell, P.J.; Thompson, A.; Briasoulis, E.; Crook, T. The collagen prolyl hydroxylases are novel transcriptionally silenced genes in lymphoma (2012), Br. J. Cancer, 107, 1423-1432.